Organism: Mus musculus

Ligands in cell-cell communication lists:
1. Has2 (Hyaluronan synthase 2): listed by Baccin 2020, Cain 2020, CellTalkDB, LIANA mouse consensus, NicheNet v1, OmniPath ligrecextra, Skelly 2018; stimulation; membrane ligand; curators' verdict: not expressed; PMID 1376732
2. Calm1 (Calmodulin-1): listed by Cain 2020, NicheNet v1, OmniPath ligrecextra; predicted; PMID 32196115, 10547355
3. Anxa1 (Annexin A1): listed by NicheNet v1; predicted
4. Arf1 (ADP-ribosylation factor 1): listed by NicheNet v1; predicted
5. Calr (Calreticulin): listed by NicheNet v1; predicted
6. Gstp2 (Glutathione S-transferase P 2): listed by NicheNet v1; predicted
7. Il24 (Interleukin-24): listed by NicheNet v1; predicted

Receptor: Hmmr
Protein name: Hyaluronan mediated motility receptor